The Putative Beta-Barrel Porin-2 (BBP2) Family (TC 1.B.66)
==========================================================

Transporter Classification Database family. Class 1: Channels/Pores; subclass 1.B: β-Barrel Porins. Superfamily: Outer Membrane Pore-forming Protein I (OMPP-I) Superfamily.

The BBP2 family is a large family of Gram-negative bacterial proteins with a single N-terminal TMS, probably a signal peptide, and predicted to consist of beta-barrels using the BOMP program. These proteins are members of the DUF1597 family and are derived from several Gram-negative bacterial phyla. Several are annotated as 'putative porin' or 'outer membrane protein'. None seems to have been characterized. These proteins belong to the large superfamily of beta barrel porins.